# GguR regulon

Organism: Burkholderia vietnamiensis G4
Source: RegPrecise 3
Regulator type: Transcription factor
Size: 12 genes in 10 operons
Method: comparative genomics reconstruction; positions are relative to the first gene's start codon

Regulated operons:
- pgl. Site: ATGTGATACGACGACGT at -70 (score 4.6). Genes: pgl (Bcep1808_3851): Polygalacturonase (EC 3.2.1.15).
- kgsD. Site: ACGTCGTCGTATGACAT at -241 (score 5.2). Genes: kgsD (Bcep1808_3562): Alpha-ketoglutaric semialdehyde dehydrogenase (EC 1.2.1.26).
- gguR. Site: CAGTCGTCGGATGACTT at -107 (score 5.2). Genes: gguR (Bcep1808_1082): Predicted D-glucarate or D-galactorate utilization regulator, GntR family.
- garD. Sites: ATGTCATCGTACAACGC at -155 (score 4.8); ATGTCGTATGATGACTA at -49 (score 4.9). Genes: garD (Bcep1808_3560): D-galactarate dehydratase (EC 4.2.1.42).
- mcp. Site: ATGTTATACGATGACAC at -303 (score 4.8). Genes: mcp (Bcep1808_4374): methyl-accepting chemotaxis sensory transducer.
- uxuP-uxuQ-uxuM. Site: CAGTCATCGGACAACTA at -329 (score 4.9). Genes: uxuP (Bcep1808_6572): Predicted glucuronate /galacturonate TRAP-type transporter, periplasmic component; uxuQ (Bcep1808_6571): Predicted glucuronate /galacturonate TRAP-type transporter, small permease component; uxuM (Bcep1808_6570): Predicted glucuronate /galacturonate TRAP-type transporter, large permease component.
- gudD. Site: AAGTCATCCGACGACTG at -333 (score 5.2). Genes: gudD (Bcep1808_1081): Glucarate dehydratase (EC 4.2.1.40).
- kdgD. Sites: TAGTCATCATACGACAT at -198 (score 4.9); GCGTTGTACGATGACAT at -92 (score 4.8). Genes: kdgD (Bcep1808_3561): 5-dehydro-4-deoxyglucarate dehydratase (EC 4.2.1.41).
- gudP. Site: ATGTCATACGACGACGT at -26 (score 5.2). Genes: gudP (Bcep1808_3563): D-glucarate permease.
- uxuF. Site: ATGTCATACGACGACAT at -239 (score 5.3). Genes: uxuF (Bcep1808_2255): Predicted uronate lactonase, PF10282 family.

Biological process: Glucarate utilization; Galactarate utilization
Regulator family: GntR/Others
Regulator locus tag: Bcep1808_1082
Regulog: GguR - Burkholderia
